WAY 100135
Columbidae, Comparative Toxicogenomics Database, MeSH C081293

Interactions in context:
- WAY 100135 inhibits the reaction [flesinoxan binds to and results in increased activity of HTR1A protein] (PMID 9163561)
